Causal activity model. Organism: Danio rerio.

1. activity of atad5b [direct assay: PMID 30508673]
   is causally upstream of or within positive regulation of RIG-I signaling pathway [direct assay: PMID 30508673]

Gene products: atad5b

Model: regulation of RIG-1 signaling pathway enabled by atad5b (D.rerio)